SEED subsystem: Exopolysaccharide Biosynthesis

This is an experimental (temporary) subsystem just to protect the Esp genes cluster until the more specific subsystem will be encoded and developed (Cellulose SS, for example).

======REFERENCES:================================================================

1. J. R. Broadbent, D. J. McMahon, D. L. Welker, C. J. Oberg, and S. Moineau. Biochemistry, Genetics, and Applications of Exopolysaccharide Production in Streptococcus thermophilus: A Review. J Dairy Sci, February 1, 2003; 86(2): 407 - 423. PMID: 12647947.

2. N. Dabour and G. LaPointe. Identification and Molecular Characterization of the Chromosomal Exopolysaccharide Biosynthesis Gene Cluster from Lactococcus lactis subsp. cremoris SMQ-461. Appl. Envir. Microbiol., November 1, 2005; 71(11): 7414 - 7425.

3. Almiron-Roig E, Mulholland F, Gasson MJ, Griffin AM (2000) The complete cps gene cluster from Streptococcus thermophilus NCFB 2393 involved in the biosynthesis of a new exopolysaccharide. Microbiology 146:2793-2802. PMID: 11065358

4. Stingele F, Newell JW, Neeser JR. Unraveling the function of glycosyltransferases in Streptococcus thermophilus Sfi6.J Bacteriol. 1999 Oct;181(20):6354-60.PMID: 10515925

5. Lamothe GT, Jolly L, Mollet B, Stingele F. Genetic and biochemical characterization of exopolysaccharide biosynthesis by Lactobacillus delbrueckii subsp. bulgaricus. Arch Microbiol. 2002 Sep;178(3):218-28. Epub 2002 Jun 20. PMID: 12189423

6. Bentley SD, Aanensen DM, Mavroidi A, Saunders D, Rabbinowitsch E, Collins M, Donohoe K, Harris D, Murphy L, Quail MA, Samuel G, Skovsted IC, Kaltoft MS, Barrell B, Reeves PR, Parkhill J, Spratt BG. Genetic analysis of the capsular biosynthetic locus from all 90 pneumococcal serotypes.
PLoS Genet. 2006 Mar;2(3):e31. PMID: 16532061

Literature:
Genetic and biochemical characterization of exopolysaccharide biosynthesis by Lactobacillus delbrueckii subsp. bulgaricus. Lamothe GT Archives of microbiology 2002 Sep, PMID 12189423
1106535
Biochemistry, genetics, and applications of exopolysaccharide production in Streptococcus thermophilus: a review. Broadbent JR Journal of dairy science 2003 Feb, PMID 12647947
Genetic analysis of the capsular biosynthetic locus from all 90 pneumococcal serotypes. Bentley SD PLoS genetics 2006 Mar, PMID 16532061